Level of organisation: Molecular
Cell type: eukaryotic cell
Upstream events: Activation, 5HT2c
Downstream events: Proliferation, Cell proliferation in the absence of cytotoxicity; Increased, Kidney Failure

Name: N/A, Unknown
Key event 294, AOP-Wiki

Part of:
- Uncharacterized liver damage leading to hepatocellular carcinoma (AOP 1, as molecular initiating event)
- Kidney toxicity induced by activation of 5HT2C (AOP 33, as key event)